# TrpR regulon

Organism: Vibrio angustum S14
Source: RegPrecise 3
Regulator type: Transcription factor
Regulation mode: repressor
Size: 9 genes in 3 operons
Method: comparative genomics reconstruction; positions are relative to the first gene's start codon

Regulated operons:
- aroF2-trpE-trpD_a-trpD_b-trpC-trpB-trpA. Site: TGAACTAGTTTACTAGTACG at -322 (score 6.3). Genes: aroF2 (VAS14_18374): 2-keto-3-deoxy-D-arabino-heptulosonate-7-phosphate synthase (EC 2.5.1.54); trpE (VAS14_18369): Anthranilate synthase, aminase component (EC 4.1.3.27); trpD_a (VAS14_18364): Anthranilate synthase, amidotransferase component (EC 4.1.3.27); trpD_b (VAS14_18359): Anthranilate phosphoribosyltransferase (EC 2.4.2.18); trpC (VAS14_18354): Indole-3-glycerol phosphate synthase (EC 4.1.1.48) / Phosphoribosylanthranilate isomerase (EC 5.3.1.24); trpB (VAS14_18349): Tryptophan synthase beta chain (EC 4.2.1.20); trpA (VAS14_18344): Tryptophan synthase alpha chain (EC 4.2.1.20).
- aroA. Site: GGTACTAGCTAACTGATGCA at -73 (score 5.1). Genes: aroA (VAS14_18534): 5-Enolpyruvylshikimate-3-phosphate synthase (EC 2.5.1.19).
- tnaB. Site: TGTACTAGTTTACTGATACG at -40 (score 5.8). Genes: tnaB (VAS14_21046): Tryptophan-specific transport protein.

Biological process: Tryptophan biosynthesis
Effector: Tryptophan
Regulator family: TrpR
Regulator locus tag: VAS14_07189
Regulog: TrpR - Vibrionales
